# The 4 TMS Uncharacterized Archaeal/Bacterial Protein-14 (UABP14) Family (TC 9.B.403)

Transporter Classification Database family. Class 9: Incompletely Characterized Transport Systems; subclass 9.B: Putative transport proteins.

The 4 TMS Uncharacterized Archaeal/Bacterial Protein-14 (UABP14) Family

The members of this family are small, 110 - 130 aas, with 4 TMSs.